# PTEN phosphatase complex
Organism: Mus musculus
Complex Portal accession: CPX-3154
Also called: Phosphatase and tensin homolog; Phosphatidylinositol 3,4,5-trisphosphate 3-phosphatase and dual-specificity protein phosphatase PTEN homodimer; Phosphatase and tensin homolog deleted on chromosome ten hmodimer
Assembly: Homodimer

PTEN is a phospholipid phosphatase, catalyzing the hydrolysis of the second messenger PtdIns (3,4,5)P3. Will also dephosphorylate PtdIns(3,4)P2, PtdIns3P, and Ins(1,3,4,5)P4. Dimerization is critical for its lipid phosphatase function. Antagonizes the PI3K-AKT/PKB signaling pathway by dephosphorylating phosphoinositides and thus modulates cell cycle progression and cell survival. Also active as a dual-specificity protein phosphatase dephosphorylating tyrosine-, serine- and threonine-phosphorylated proteins but it is not yet clear if the enzyme is dimeric or monomeric for this activity.

Gene Ontology: PTEN phosphatase complex (GO:1990455); phosphatidylinositol-mediated signaling (GO:0048015); phosphatidylinositol dephosphorylation (GO:0046856); phosphatidylinositol-3,4,5-trisphosphate 3-phosphatase activity (GO:0016314); inositol-1,3,4,5-tetrakisphosphate 3-phosphatase activity (GO:0051717); phosphatidylinositol-3,4-bisphosphate 3-phosphatase activity (GO:0051800); phosphatidylinositol-3-phosphatase activity (GO:0004438); phosphatidylinositol-3,4,5-trisphosphate binding (GO:0005547); phosphatidylinositol-3-phosphate binding (GO:0032266); phosphatidylinositol-3,4-bisphosphate binding (GO:0043325); inositol 1,3,4,5 tetrakisphosphate binding (GO:0043533)

Components:
1. Pten (Phosphatidylinositol 3,4,5-trisphosphate 3-phosphatase and dual-specificity protein phosphatase PTEN, UniProt O08586), 2 copies

EC: 3.1.3.67
Evidence: physical interaction evidence used in manual assertion (ECO:0000353); intact:EBI-9635030